Reaction: diphosphate (MNXM11) + (+)-alpha-bulgarene (MNXM13425) = (2E,6E)-farnesyl diphosphate (MNXM1363833)
Mass and charge balanced.
Compounds:
- diphosphate (MNXM11; chebi:33019), HO7P2, charge -3, SMILES [H]OP(=O)([O-])OP(=O)([O-])[O-]
- (+)-alpha-bulgarene (MNXM13425; metacycM:CPD-8799), C15H24, charge 0, SMILES CC1=C[C@H]2[C@H](CC1)C(C)=CC[C@H]2C(C)C
- (2E,6E)-farnesyl diphosphate (MNXM1363833; chebi:175763), C15H25O7P2, charge -3, SMILES CC(C)=CCC/C(C)=C/CC/C(C)=C/COP(=O)([O-])OP(=O)([O-])[O-]

The same reaction in each source database:
- MetaCyc: (2E,6E)-farnesyl diphosphate => (+)-alpha-bulgarene + diphosphate
- ModelSEED: Farnesyldiphosphate = PPi + H+ + (+)-alpha-bulgarene

Names: RXN-8600.c
EC numbers: 4.2.3; 4.2.3.-
Source identifiers: MetaCyc RXN-8600, ModelSEED rxn25027
MetaNetX MNXR122395
